Arsenic Trioxide
Canis lupus familiaris, Comparative Toxicogenomics Database, MeSH D000077237

Arsenic Trioxide results in increased expression of protein:
- SLC9A1 (PMID 23236503)

Interactions in context:
- 2-(2-amino-3-methoxyphenyl)-4H-1-benzopyran-4-one inhibits the reaction [Arsenic Trioxide results in increased phosphorylation of and results in increased activity of MAPK1 protein] (PMID 23236503)
- Arsenic Trioxide results in increased phosphorylation of and results in increased activity of MAPK1 protein (PMID 23236503)
- 2-(2-amino-3-methoxyphenyl)-4H-1-benzopyran-4-one inhibits the reaction [Arsenic Trioxide results in increased phosphorylation of and results in increased activity of MAPK3 protein] (PMID 23236503)
- Arsenic Trioxide results in increased phosphorylation of and results in increased activity of MAPK3 protein (PMID 23236503)

Effects on cell and tissue processes:
- 5-(N,N-hexamethylene)amiloride inhibits the reaction [Arsenic Trioxide results in increased positive regulation of cell population proliferation], in Cells, Cultured (PMID 23236503)
- Arsenic Trioxide results in increased positive regulation of cell population proliferation, in Cells, Cultured (PMID 23236503)
